Left side:
- enterobactin [enterobactin(1−)] (inside): CHEBI:77805; formula C30H26N3O15, charge -1; SMILES O=C(N[C@H]1COC(=O)[C@@H](NC(=O)c2cccc(O)c2O)COC(=O)[C@@H](NC(=O)c2cccc(O)c2O)COC1=O)c1cccc(O)c1[O-]
- H(+) [hydron] (outside): CHEBI:15378; formula H, charge 1; SMILES [H+]
Right side:
- enterobactin [enterobactin(1−)] (outside): CHEBI:77805; formula C30H26N3O15, charge -1; SMILES O=C(N[C@H]1COC(=O)[C@@H](NC(=O)c2cccc(O)c2O)COC(=O)[C@@H](NC(=O)c2cccc(O)c2O)COC1=O)c1cccc(O)c1[O-]
- H(+) [hydron] (inside): CHEBI:15378; formula H, charge 1; SMILES [H+]
Reaction SMILES (left to right): O=C(N[C@H]1COC(=O)[C@@H](NC(=O)C2=CC=CC(O)=C2O)COC(=O)[C@@H](NC(=O)C2=C(O)C(O)=CC=C2)COC1=O)C1=CC=CC(O)=C1[O-].[H+]>>O=C(N[C@H]1COC(=O)[C@@H](NC(=O)C2=CC=CC(O)=C2O)COC(=O)[C@@H](NC(=O)C2=C(O)C(O)=CC=C2)COC1=O)C1=CC=CC(O)=C1[O-].[H+]
Status: approved, transport across a membrane, chemically balanced.

Literature: PMID:12068807

These participants make up RHEA:29435: enterobactin(in) + H(+)(out) = enterobactin(out) + H(+)(in)
Cross-references: Reactome R-HSA-9911595.1; EcoCyc TRANS-RXN0-496; MetaCyc TRANS-RXN0-496
